Complex: LPAR1-LPAR2 complex
Species: Homo sapiens
Database: CORUM
Description: G protein coupled receptors (GPCRs) form homo- and hetero-dimers or -oligomers, which are functionally important. Lysophosphatidic acid (LPA) and sphingosine-1-phosphate (S1P) are bioactive lysophopholipids involved in diverse biological processes. The study examined homo- and hetero-dimerization among three major LPA receptors (LPA(1-3)), three major S1P receptors (S1P(1-3)), as well as OGR1 and GPR4. LPA receptors form homo- and hetero-dimers within the LPA receptor subgroup and hetero-dimers with other receptors (S1P(1-3) and GPR4) (PMID: 17023202).
Functions: G protein-coupled receptor signaling pathway; lysophosphatidic acid receptor activity
Cell line: HEK293 cells
Purification: beta galactosidase complementation
Reference: PMID 17023202

Subunits (2):
- LPAR1 (lysophosphatidic acid receptor 1): Lysophosphatidic acid receptor 1
- LPAR2 (lysophosphatidic acid receptor 2): Lysophosphatidic acid receptor 2
